2-Acyl-sn-glycero-3-phosphoglycerol hexadec-9-enoyl (cpd15347) in ModelSEED biochemistry

formula C22H42O9P, charge -1, mass 481.0

BiGG 2agpg161

Formed in:
- 2-Acyl-sn-glycero-3-phosphoglycerol hexadec-9-enoyl [outside] <=> 2-Acyl-sn-glycero-3-phosphoglycerol hexadec-9-enoyl [inside] (rxn07957)
- H2O + Phosphatidylglycerol dihexadec-9-enoyl <=> H+ + hexadecenoate + 2-Acyl-sn-glycero-3-phosphoglycerol hexadec-9-enoyl (rxn09141, EC 3.1.1.32)
Consumed in:
- ATP + hexadecenoate + 2-Acyl-sn-glycero-3-phosphoglycerol hexadec-9-enoyl <=> PPi + AMP + Phosphatidylglycerol dihexadec-9-enoyl (rxn07964, EC 2.3.1.40)
- 2-Acyl-sn-glycero-3-phosphoglycerol hexadec-9-enoyl + Phosphatidylglycerol dihexadec-9-enoyl <=> Glycerophosphoglycerol + acyl phosphatidylglycerol hexadec-9-enoyl (rxn08835)
- H2O + 2-Acyl-sn-glycero-3-phosphoglycerol hexadec-9-enoyl <=> H+ + Glycerophosphoglycerol + hexadecenoate (rxn08849, EC 3.1.1.5)